Reaction: S-Adenosyl-L-methionine + 1-(3,5-Dichloro-2,4,6-trihydroxyphenyl)hexan-1-one <-> S-Adenosyl-L-homocysteine + 1-(3,5-Dichloro-2,6-dihydroxy-4-methoxyphenyl)hexan-1-one (SABIO-RK)
MetaNetX Reaction: MNXR128799
Rhea Reaction: 48399

Dictyostelium discoideum: Methyltransferases (EC 2.1.1), dmtA (Q8T638). Source: The biosynthesis of differentiation-inducing factor, a chlorinated signal molecule regulating Dictyostelium development (PMID 9446571).
  1-(3,5-Dichloro-2,4,6-trihydroxyphenyl)hexan-1-one + S-Adenosyl-L-methionine => 1-(3,5-Dichloro-2,6-dihydroxy-4-methoxyphenyl)hexan-1-one + S-Adenosyl-L-homocysteine; pH 7.5, 25 °C; concentration(S-Adenosyl-L-methionine) 1e-06 M, Km(1-(3,5-Dichloro-2,4,6-trihydroxyphenyl)hexan-1-one) 1.1e-06 M, concentration(1-(3,5-Dichloro-2,4,6-trihydroxyphenyl)hexan-1-one) 0 to 5e-05 M